A pathway in Bos taurus.

How the pathway is wired (the order is not curated; it follows the arrows of the diagram):
1. CD8A:CD8B complex is converted to (LCK, FYN) (CD4/8 binding its ligand activates Lck)
2. (LCK, FYN) leads to TCRA:TCRB complex
3. (LCK, FYN) is converted to CTLA4 (Lck can phosphorylate CTLA-4 ITAMS when CTLA-4 binds B7 ligand)
4. (LCK, FYN) is converted to CD28 (Lck can phosphorylate ITAMs on CD28 when it binds its ligand (MHC:peptide) and hence is brought close to the TCR)
5. (LCK, FYN) is converted to PDCD1 (Lck can phosphorylate PD-1 ITIMS when PD-1 had bound its ligand and it brought close to the immunological synapse.)
6. (LCK, FYN) is converted to ZAP70 [extracellular region] (When Zap-70 is recruited to the membrane by docking to phosphorylated ITAMs on The TCR, Lck can phosphorylate Zap-70.)
7. (LCK, FYN) is converted to ITK [extracellular region] (Once Itk is recruited to the membrane by binding to PIP3, it can be activated/phosphorylated by Lck)
8. TCRA:TCRB complex is converted to ZAP70 [extracellular region] (Once TCR ITAMs are phosphorylated, Zap-70 can dock there)
9. ZAP70 [extracellular region] leads to LAT / SLP-76 scaffold complex [extracellular region]
10. LAT / SLP-76 scaffold complex [extracellular region] leads to ITK [extracellular region]
11. LAT / SLP-76 scaffold complex [extracellular region] leads to PLCG1 [extracellular region]
12. ITK [extracellular region] leads to PLCG1 [extracellular region]
13. CTLA4 leads to PTPN6 [extracellular region] (Like PD-1, CTLA-4 also has an ITIM. When PP2A is phosphorylated and dissociates from CTLA-4 ITIM, SHPs can dock there.)
14. CTLA4 is converted to P13K [extracellular region] (When ITAMs on CTLA-4 have been phosphorylated, P13K can dock there and begin its kinase action.)
15. PTPN6 [extracellular region] inhibits TCRA:TCRB complex (When phosphatase SHP binds to phosphorylated ITIMs on PD-1 cytoplasmic tail it becomes an active phosphatases and begins de-phosphorylating neighboring ITAMS and kinases.)
16. PTPN6 [extracellular region] inhibits ZAP70 [extracellular region] (SHP can de-phosphorylate Zap-70.)
17. PTPN6 [extracellular region] inhibits PIP3 [extracellular region] (SHP phosphoatase can de-phosphorylate PIP3 and revert it back to PIP2)
18. PIP3 [extracellular region] leads to AKT1 [extracellular region] (Akt is recruited to the membrane by PIP3; it can dock there and become activated.)
19. PIP3 [extracellular region] leads to PDK1 [extracellular region]
20. AKT1 [extracellular region] leads to IKK complex [extracellular region]
21. IKK complex [extracellular region] leads to NFKBIA [extracellular region]
22. NFKBIA [extracellular region] inhibits NFKB1 [extracellular region] (IkB hols NFkB in the cytoplams in an inactive state by binding to it. Once IkB is phosphorylated, NFkb is realeased and enters the nucleus.)
23. NFKB1 [extracellular region] -> IL2 [nucleus] (transcription/translation)
24. NFKB1 [extracellular region] -> Bcl-xL [nucleus] (transcription/translation)
25. IL2 [nucleus] leads to Proliferation [extracellular region] (dashed line)
26. Bcl-xL [nucleus] leads to Survival [extracellular region] (dashed line)
27. PDK1 [extracellular region] leads to AKT1 [extracellular region]
28. CD28 is converted to P13K [extracellular region] (P13K binds to phosphorylated CD28 ITAMs)
29. PDCD1 leads to PTPN6 [extracellular region] (SHP-1 and SHP-2 can dock at phosphorylated PD-1 ITIMS)
30. PIP2 [extracellular region] leads to PIP3 [extracellular region] (inhibited by PTEN [extracellular region]; promoted by P13K [extracellular region])
31. PIP2 [extracellular region] leads to IP3 [extracellular region] (promoted by PLCG1 [extracellular region])
32. PIP2 [extracellular region] leads to DAG [extracellular region] (promoted by PLCG1 [extracellular region])
33. IP3 [extracellular region] leads to Ca²⁺ [extracellular region] (IP3 binds the ER to release calcium)
34. Ca²⁺ [extracellular region] leads to Calmodulin [extracellular region] (Calmodulin binds Ca 2+ ions inducing a conformational change)
35. Calmodulin [extracellular region] leads to PPP3CA [extracellular region] (Once calmodulin das bound Ca ions and changes conformation, it can bind to and activate calcineurin.)
36. PPP3CA [extracellular region] leads to NFATC2 {P}:CSNK1A1:GSK3A:GSK3B:DYRK1A:DYRK2:NRON complex (Dephosphorylation of NFAT by calcineurin allows NFAT to enter the nucleus.)
37. NFATC2 {P}:CSNK1A1:GSK3A:GSK3B:DYRK1A:DYRK2:NRON complex leads to NFATC2 [extracellular region]
38. NFATC2 [extracellular region] -> IL2 [nucleus] (transcription/translation)
39. DAG [extracellular region] leads to PRKCA [extracellular region] (DAG recruites PKC to the membrane where i docks to DAG and acts as a kinase.)
40. DAG [extracellular region] leads to RASGRP1 [extracellular region]
41. PRKCA [extracellular region] leads to IKK complex [extracellular region] (Once PKC localizes to the membrane it can phosphorylate membrane protein CARMA1.)
42. Ras-GDP [extracellular region] leads to Ras-GTP [extracellular region] (promoted by RASGRP1 [extracellular region])
43. Ras-GTP [extracellular region] stimulates Erk [extracellular region] (Ras activates Raf)
44. Erk [extracellular region] leads to AP-1 [nucleus]
45. AP-1 [nucleus] -> IL2 [nucleus] (transcription/translation)
46. RASA1 [extracellular region] inhibits Ras-GTP [extracellular region] (Ras-Gap is a GTPase that converts GTP to GDP)

Also drawn, without a connecting line: MHC peptide; B7-1/ B7-2; PD-L1

Members (29): LCK, ZAP70, PLCG1, ITK, AKT1, PRKCA, PTPN6, NFKB1, NFATC2, RASA1, RASGRP1, IL2, PPP3CA, NFKBIA, PTEN, PDK1, CSNK1A1, GSK3A, GSK3B, DYRK1A, DYRK2, NRON, FYN, TCRA, CD8A, CD8B, CD28, CTLA4, PDCD1

Compounds: PIP2 (HMDB0010059), PIP3 (HMDB0010147), Ca²⁺ (HMDB0000464), DAG (HMDB0007223), IP3 (HMDB0001059)

This is the pathway: T cell receptor and co-stimulatory signaling
Bos taurus pathway, WikiPathways WP3282
This pathway was inferred from Homo sapiens pathway WP2583_96058] with a 72.0% conversion rate.
Classified as: calcineurin signaling pathway; Toll-like receptor signaling pathway; nuclear factor of activated T-cells signaling pathway

The activation and translocation of transcription factors NFAT, AP-1 and NF-kappa-B via the co-stimulatory signaling cascade triggered by MHC peptide, B7 proteins and PD-L1. The activation of NFAT involves a Ca²⁺/calcineurin disruption of a massive RNA-protein complex prior to its translocation into the nucleus and ultimate transcription factor activity.

Diagram labels: LEGEND; protein-protein interaction; inhibition; activation / recruitment; phosphorylation; dephosphorylation; necessary precursor; signaling molecule; transcription factor; target gene; ligand
Notes on components:
- LCK: Cytoplasmic tyrosine kinase - Lck in its inactive state is bound to CD4/CD8 cytoplasmic tail and it's terminal tyrosine is phosphorylated. Dephosphorylation of this amino acid (by tyrosine phosphotase CD45 -- CD4/CD8 binding its ligand) causes a conformations change in LcK and it becomes an active tyrosine kinase. LcK is activated when the extracellular part of CD8 binds its (MHC:peptide) ligand. Lck is a Src family kinase that is constitutively expressed. It phosphorylates all TCR ITAMS. Rephosphorylation of this carboxyl-terminal tyrosine by Csk returns Lck to the inactive state. Basically, Lck is bound to CD8. When CD8 binds MHC:peptide, Lck gets activated and can phosphorylate nearby ITAMs.
- ZAP70: ZAP-70 is kinase that becomes activated after phosphorylation. It contains to tandem SH2 domains that bind to phosphorylated ITAMs on the TCR complex cytoplasmic tails. It docks at the TCR (requires both ITAM positions to be phosphorylated), is then phosphorylated by Lck, and then recruits other signaling proteins.
- PIP2: PIP2 is a membrane lipid.
- LAT / SLP-76 scaffold complex: Linker for Activation of T cells - LAT is a transmembrane scaffold protein. It can be phosphorylated by Zap-70. This scaffold includes LAT, SLP-76, Grb2, SOS, GADS
- PIP3: PIP3 is a membrane lipid generated from PIP2 by the enzyme P13K. PIP3 has a PH binding domain that can be recognized by PLC-g, Itk, and Atk.
- PLCG1: PLC-g is a phospholipase, a class of enzymes that cleave phospholipids just before the phosphate group. PLC-g is initially brought to the plasma membrane by binding of its PH domain to membrane lipid PIP3. PLC-g then binds to LAT and SLP-76 and can be activated by Itk mediated phosphorylation. PLC-g ultimately produces 3 different second messangers to activate 3 paths leading to different TFs that lead to IL-2 transcription
- ITK: Itk is a membrane associated tryosine kinase. It binds to phosphorylated LAT and SLP-76 scafflods. From here is activates PLC-g by phosphorylation
- AKT1: Akt is a serine/threonine-specific protein kinase that plays a key role in many cellular processes such as glucose metabolism, apoptosis, cell proliferation, transcription, and cell migration. Akt is recruited to the membrane by PIP3. Here Akt can be activated / phosphorylated (indirectly) by P13K and can then phosphorylate a variety of downstream pathways. Noteably, Akt promotes cell survival by inhibiting the cell death pathway and stimulates cell metabolism by increasing the utilization of glucose.
- PTPN6: SHP-1/2 are tyrosine phosphatases. Here, SHP removes phosphates from PIP3 reverting it back to PIP2. (reverses the work of tyrosine kinase P13K) SHP is recruited to the PD-1 cytoplasmic tail when PD-1 ITIMs are phosphorylated.
- P13K: P13K converts membrane lipid PIP2 to PIP3 by adding a phosphate. P13K activity is dependent upon CD28 co-stimulation because P13K can bind to phosphorylated ITIMs on CD28. PI3K can also bind ICOS
- Ca²⁺: Calcium ions are second messengers, small-molecule biochemical mediators. Calcium is released from the ER by IP3. It diffuses throughough the cell enabling the signal to activate a variety of taget proteins. A certain calcium ion concentration must be acheived before targets can be activated.
- Bcl-xL: Bcl-xL is a transmembrane protein in the mitochondria. It is a anti-apoptosis protein because it prevents release of cytochrome c from the mitochondria.
- Erk: Erk is MAP kinase that is phosphorylated by MAPKK, Mek. SHP's and PP2A may also dephosphorylate Erk to some extent.
- AP-1: A heterodimeric protein composed of proteins belonging to the c-Fos, c-Jun, ATF and JDP families
- RASA1: Ras-GAP rapidly downregulates the activity of Ras by converting its bound GTP to GDP
- Ras-GTP: Ras is a small G protein of GTPase. It is located in the membrane, and it acts as a molecular switch. It is inactive when bound to GDP, but becomes active when GDP is switched for GTP. Binding the GTP induces a conformational change in Ras thus enabling it to bind to and do other things.
- DAG: Produced from PIP2 cleaveage by PLC-g. DAG is a membrane protein which can now recruit other signaling molecules to the membrane by serving as a binding target.
- IP3: IP3 is generated when PLC-g cleaves PIP2. IP3 is a second messanger that diffuses into the cytosol and binds to IP3 receptors on the ER therey opening calcium channels.
- Calmodulin: Calmodulin is a calcium binding protein. Binding Ca ions induces a conformational change allowing calmodulin to bind to and regulate a variety of effector proteins.
- RASGRP1: RasGRP binds to DAG in the membrane where it can activate Ras
- IL2: All three TFs (NFAT, AP-1, and NFkB) a needed to initiate IL-2 transcription.
- PPP3CA: Calcineurin is a protein phosphatase that acts on NFAT.
- NFKBIA: IkB is an inhibitory protein which when bound to NFkB holds it in an inactive state.
- IKK complex: IKK is a complex of serine kinases. It phosphorylates IkB, stimulating IkB's ubiquitination which targets IkB for degradation by the proteasome.
- PTEN: Phosphatase and tensin homolog - PTEN is constitutively expressed and is a PIP3 phosphatase.
- PDK1: Phosphoinositide-dependent kinase-1: recruited to the membrane by docking at PIP3 and phosphorylates/activates Akt
- Ras-GDP: Ras is a small G protein of GTPase. It is located in the membrane, and it acts as a molecular switch. It is inactive when bound to GDP, but becomes active when GDP is switched for GTP. Binding the GTP induces a conformational change in Ras thus enabling it to bind to and do other things.
- NRON: NRON is a long non-coding RNA
- CD8A: CD8 co-receptor - alpha subunit
- CD8B: CD8 co-receptor - beta subunit
- CD28: CD28 is a co-stimulatory surface receptor. It bind B7-1 and B7-2. After CD28 binds its ligand, it is phosphorylated by Lck. The effect of this phosphorylation activates P13K to generate PIP3 which recruits Itk to the cell membrane where Lck can phosphorylate it. Then Itk-P can recruit PLC-g
- CTLA4: Expression is enhanced by IL-2. Function is controlled largely by regulation of its surface expression. Initially CTLA-4 is in the intracellular membrane but moves to the cell surface after T-cell receptor signaling. When CTLA-4 cytoplasmic tail is NOT phosphorylated it binds to AP-2 (clathrin adapter molecule) and is removed from the surface. When the tail is phosphorylated AP-2 cannot bind and CTLA-4 is expressed on the surface. CTLA-4 competes with CD28 for B7 ligand, and it has a higher affinity of B7 in part because CTLA-4 binds B7 in a dimer. CTLA-4 interfers with the formation of lipid rafts, TCR:ZAP70 microclusters, and central supramolecular activation complex.
- PDCD1: PD-1 is repressed by pro-inflammatry cytokines. It's ligand, PD-L1, is constitutively expressed on T-cells. PD-1 contains a ITIM (immunoreceptor tyrosine-based inhibitory motif) in its cytoplasmic tail. When this ITIM is phosphorylated, it recruits either of 2 inhibitory phosphatases called SHP
Literature for components:
- NRON: PMID 24493213
References:
- Takahashi K et al. (2014) Long non-coding RNA in liver diseases. Hepatology. PMID 24493213
- Srikanth S et al. (2013) Orai1-NFAT signalling pathway triggered by T cell receptor stimulation. Mol Cells. PMID 23483280